# small subunit ribosomal protein S5
KEGG ortholog K02988
Symbol: RP-S5, MRPS5, rpsE

[Pathways]
  Ribosome (map03010)

[Functional classification]
  KEGG Orthology (KO) > Brite Hierarchies > Protein families: genetic information processing > Ribosome
  Ribosome > Ribosomal proteins > Mitochondria/ Chloroplast > Small subunit
  Ribosome > Ribosomal proteins > Bacteria > Small subunit
  Ribosome > Ribosomal proteins > Archaea > Small subunit
  Ribosomal proteins [br01610.html] > Ribosomal proteins in prokaryotes and eukaryotes

[Genes in model organisms]
  Homo sapiens (human): MRPS5
  Mus musculus (house mouse): Mrps5
  Caenorhabditis elegans (nematode): mrps-5
  Saccharomyces cerevisiae (budding yeast): MRPS5
  Arabidopsis thaliana (thale cress): AT1G64880, EMB3113
  Escherichia coli K-12 MG1655: rpsE
  Bacillus subtilis subsp. subtilis 168: rpsE
  Rattus norvegicus (rat): Mrps5
  Danio rerio (zebrafish): mrps5
  Schizosaccharomyces pombe (fission yeast): mrp5
  Oryza sativa japonica (Japanese rice): 4327989, 4333233
  Mycobacterium tuberculosis H37Rv: rpsE
  Pseudomonas aeruginosa PAO1: rpsE
  Synechocystis sp. PCC 6803: rps5

[Cross-references]
  COG: COG0098
  GO: 0005763 0022627

[References]
  Takyar S et al. mRNA helicase activity of the ribosome. Cell 120:49-58 (2005) doi:10.1016/j.cell.2004.11.042
  DeWilde M and Wittmann-Liebold B. Localization of the amino-acid exchange in protein S5 from an Escherichia coli mutant resistant to spectinomycin. Mol Gen Genet 127:273-6 (1973) PMID:4273819
